Organism: Rattus norvegicus
Source: CORUM
Cell line: striated muscle
Purification: coimmunoprecipitation
Reference: PMID 16550931

Subunits (2):
- Cacna1s (calcium voltage-gated channel subunit alpha1 S): Voltage-dependent L-type calcium channel subunit alpha-1S
- Dysf (dysferlin): Dysferlin (Predicted), isoform CRA_a

Complex: Dysferlin-Dhpr complex
Functions: protein binding
Disease: Dysf is involved in Miyoshi myopathy and limb-girdle muscular dystrophy 2B.
